A biosynthetic gene cluster
Organism: Mycetohabitans rhizoxinica HKI 454 (NCBI taxon 882378)
Biosynthetic class: NRPS, Type I (release by macrolactonization)
Locus: FR687359.1, positions 1835600-1866150. Evidence linking the locus to the compound: Knock-out studies
Annotation: completeness unknown, quality questionable.

Genes, in cluster order
RBRH_03984 (CBW75451.1; 3538 aa, - strand): Non-ribosomal peptide synthetase modules. predicted role: biosynthetic; domain order PCP - Condensation_LCL - AMP-binding - PCP - Condensation_Dual - AMP-binding - PCP - Condensation_LCL - AMP-binding - PCP - Thioesterase
RBRH_04313 (CBW75452.1; 2340 aa, - strand): Non-ribosomal peptide synthetase modules (EC 6.3.2.-). predicted role: biosynthetic; domain order PCP - Condensation_LCL - AMP-binding - PCP - Condensation_Dual - AMP-binding; EC 6.3.2.-
RBRH_03867 (CBW75453.1; 2865 aa, - strand): Non-ribosomal peptide synthetase modules (EC 6.3.2.-). predicted role: biosynthetic; domain order Condensation_Starter - AMP-binding - PCP - Condensation_LCL - AMP-binding - PCP - Condensation_LCL - AMP-binding; EC 6.3.2.-
RBRH_03865 (CBW75454.1; 118 aa, + strand). predicted role: biosynthetic, additional; domain order PP-binding
RBRH_03864 (CBW75455.1; 534 aa, + strand): D-alanine-activating enzyme (EC 6.3.2.-). predicted role: biosynthetic, additional; domain order AMP-binding; EC 6.3.2.-
RBRH_03863 (CBW75456.1; 381 aa, + strand): Isovaleryl-CoA dehydrogenase (EC 1.3.99.10). predicted role: biosynthetic, additional; domains Acyl-CoA_dh_N, Acyl-CoA_dh_M, Acyl-CoA_dh_1; EC 1.3.8.4

Assembly line
Module 0 on RBRH_03864 (NRPS type1): adenylation selecting pyrrole-2-carboxylic acid [Structure-based inference [PMID 21131495]]
Module 1 on RBRH_03867 (NRPS type1): condensation (Starter) - adenylation selecting valine [Structure-based inference [PMID 21131495]]
Module 2 on RBRH_03867 (NRPS type1): condensation (LCL) - adenylation selecting proline [Structure-based inference [PMID 21131495]]
Module 3 on RBRH_03867 (NRPS type1): condensation (LCL) - adenylation selecting valine [Structure-based inference [PMID 21131495]]
Module 4 on RBRH_04313 (NRPS type1): condensation (LCL) - adenylation selecting valine [Structure-based inference [PMID 21131495]]
Module 5 on RBRH_04313 (NRPS type1): condensation (Dual) - adenylation selecting threonine [Structure-based inference [PMID 21131495]]
Module 6 on RBRH_03984 (NRPS type1): condensation (LCL) - adenylation selecting serine [Structure-based inference [PMID 21131495]]
Module 7 on RBRH_03984 (NRPS type1): condensation (Dual) - adenylation selecting tyrosine [Structure-based inference [PMID 21131495]]
Module 8 on RBRH_03984 (NRPS type1): condensation (LCL) - adenylation selecting tyrosine [Structure-based inference [PMID 21131495]]

References: PMID 21131495, PMID 31283172

This cluster makes endopyrrole B, endopyrrole A (MIBiG BGC0002048).

Compounds
endopyrrole B: C41H60N8O12, 856.4331 Da; SMILES CC(C)[C@H](NC(=O)[C@@H]1CCCN1C(=O)[C@@H](NC(=O)C1=CC=C[NH]1)C(C)C)C(=O)N[C@@H](C(=O)N[C@H](C(=O)N[C@H](CO)C(=O)N[C@@H](CC1=CC=C(O)C=C1)C(=O)O)[C@@H](C)O)C(C)C; structure evidence: NMR; Mass spectrometry; database ids npatlas:NPA032900
endopyrrole A: C50H67N9O13, 1001.4858 Da; SMILES CC(C)[C@H](NC(=O)[C@@H]1CCCN1C(=O)[C@@H](NC(=O)C1=CC=C[NH]1)C(C)C)C(=O)N[C@@H](C(=O)N[C@@H]1C(=O)N[C@H](CO)C(=O)N[C@@H](CC2=CC=C(O)C=C2)C(=O)N[C@@H](CC2=CC=C(O)C=C2)C(=O)O[C@@H]1C)C(C)C; structure evidence: NMR; Mass spectrometry; Chemical derivatisation; database ids npatlas:NPA032899